Relations of Homo sapiens PPIB in PathBank, through Pathway Commons
Pathway Commons derived these pairs by rule from the database's reactions. Any PMIDs belong to those reactions, and may not test the pair.

PPIB catalyses a step that follows the step catalysed by CHDH; CYP2D6.
PPIB catalyses a step that precedes the step catalysed by CHDH.